DUOX1 (Homo sapiens): relations recorded in PathBank
These relations were computed from reaction records, so a cited paper may support only one of the underlying steps.

DUOX1 catalyses a step that follows the step catalysed by AOC1; AOX1; IL4I1; MAOA; PNPO; SLC5A5.